Pathway: CTP biosynthesis via de novo pathway
Organism: Neisseria gonorrhoeae (strain ATCC 700825 / FA 1090)

Class: Pyrimidine metabolism

Sub-pathway: UDP from UMP (UMPK route)
Step 1 of 1: Uridylate kinase, gene pyrH (NGO_1973), UniProt Q5F5F5, EC 2.7.4.22
  UMP + ATP = UDP + ADP [RHEA:24400]
  Regulation: Inhibited by UTP.
  Location: Cytoplasm
  Function: Catalyzes the reversible phosphorylation of UMP to UDP.
  Evidence for the pathway: by sequence model

Sub-pathway: CTP from UDP
Step 2 of 2: CTP synthase, gene pyrG (NGO_1212), UniProt Q5F7G6, EC 6.3.4.2
  UTP + L-glutamine + ATP + H2O = CTP + L-glutamate + ADP + phosphate + 2 H(+) [RHEA:26426]
  L-glutamine + H2O = L-glutamate + NH4(+) [RHEA:15889]
  UTP + NH4(+) + ATP = CTP + ADP + phosphate + 2 H(+) [RHEA:16597]
  Regulation: Allosterically activated by GTP, when glutamine is the substrate; GTP has no effect on the reaction when ammonia is the substrate. The allosteric effector GTP functions by stabilizing the protein conformation that binds the tetrahedral intermediate(s) formed during glutamine hydrolysis. Inhibited by the product CTP, via allosteric rather than competitive inhibition.
  Evidence for the pathway: by sequence model
